# Neuronal cells of the cerebrum
Organism: Homo sapiens
Source: UniProt tissue, tissue

Members (2):
MYCN, MYCNOS